MNXR112082: (2E,6E)-farnesyl-diphosphate diphosphate-lyase (caryophyllene-forming)

Reaction: diphosphate + (-)-(E)-beta-caryophyllene = (2E,6E)-farnesyl diphosphate
Mass and charge balanced.
Compounds:
- diphosphate (MNXM11; chebi:33019), HO7P2, charge -3, SMILES [H]OP(=O)([O-])OP(=O)([O-])[O-]
- (-)-(E)-beta-caryophyllene (MNXM1364073; chebi:10357), C15H24, charge 0, SMILES C=C1CC/C=C(\C)CC[C@@H]2[C@@H]1CC2(C)C
- (2E,6E)-farnesyl diphosphate (MNXM1363833; chebi:175763), C15H25O7P2, charge -3, SMILES CC(C)=CCC/C(C)=C/CC/C(C)=C/COP(=O)([O-])OP(=O)([O-])[O-]
EC numbers: 4.2.3.57 ((-)-beta-caryophyllene synthase)

The same reaction in each source database:
- KEGG R08541 ((2E,6E)-farnesyl-diphosphate diphosphate-lyase (caryophyllene-forming)): trans,trans-Farnesyl diphosphate <=> beta-Caryophyllene + Diphosphate
- MetaCyc RXN-8414: (2E,6E)-farnesyl diphosphate => (-)-beta-caryophyllene + diphosphate
- Rhea 28294: (2E,6E)-farnesyl diphosphate = (-)-(E)-beta-caryophyllene + diphosphate
- ModelSEED rxn12182 ((2E,6E)-Farnesyl-diphosphate diphosphate-lyase (caryophyllene-forming); (-)-beta-caryophyllene synthase; (2E,6E)-farnesyl-diphosphate diphosphate-lyase (caryophyllene-forming); (2E,6E)-farnesyl-diphosphate diphosphate-lyase [(-)-beta-caryophyllene-forming]; (caryophyllene-forming); R08541; beta-caryophyllene synthase): Farnesyldiphosphate = PPi + H+ + Caryophyllene
